EC 2.1.1.255, geranyl diphosphate 2-C-methyltransferase (SABIO-RK enzyme)
Class: Transferases > Transferring one-carbon groups > Methyltransferases

Reactions measured:
- S-Adenosyl-L-methionine + Geranyl diphosphate <-> S-Adenosyl-L-homocysteine + (E)-2-Methylgeranyl diphosphate